A compound

[Properties]
* Formula: C20H32O4
* Exact mass: 336.2301
* Mol weight: 336.46

[Reactions]
* Leukotriene A4 + H2O <=> this compound (R03057, EC 3.3.2.6)
* this compound + NAD+ <=> 12-Keto-leukotriene B4 + H+ + NADH (R03863, EC 1.3.1.48)
* this compound + NADP+ <=> 12-Keto-leukotriene B4 + H+ + NADPH (R03864, EC 1.3.1.48)
* this compound + [Reduced NADPH---hemoprotein reductase] + Oxygen <=> 20-OH-Leukotriene B4 + [Oxidized NADPH---hemoprotein reductase] + H2O (R03866, EC 1.14.14.94)

[Pathways]
* Arachidonic acid metabolism (map00590)
* Metabolic pathways (map01100)
* PPAR signaling pathway (map03320)
* Neuroactive ligand-receptor interaction (map04080)
* Serotonergic synapse (map04726)
* Inflammatory mediator regulation of TRP channels (map04750)
* Bile secretion (map04976)
* Eicosanoids (map07034)

[Classification]
* Compounds with biological roles > Lipids > Eicosanoids > Leukotrienes
* Lipids > FA  Fatty acyls > FA03 Eicosanoids > FA0302 Leukotrienes

Name of this compound: Leukotriene B4
KEGG compound C02165
Also called: (6Z,8E,10E,14Z)-(5S,12R)-5,12-Dihydroxyeicosa-6,8,10,14-tetraenoate; (6Z,8E,10E,14Z)-(5S,12R)-5,12-Dihydroxyicosa-6,8,10,14-tetraenoate; LTB4

[Cross-references]
* CAS: 71160-24-2
* PubChem: 5240
* ChEBI: 15647 165291
* LIPIDMAPS: LMFA03020001
* PDB-CCD: LTB[PDBj]
* J-GLOBAL: J240.041C
